Organism: Homo sapiens
Source: HGNC, mainclass

Members (16):
- FAM106A, FAM106C, FAM157A, FAM157B, FAM157C, FAM201A, FAM215A, FAM218A, FAM223A, FAM223B, FAM27B, FAM27D1, FAM27E3, FAM30A, FAM66E, FAM87A

Category: Long non-coding RNAs with FAM root symbol